RPS15P5 (Homo sapiens): relations recorded in Comparative Toxicogenomics Database

RPS15P5 is affected by chloropicrin [PMID 26352163].